Organism: Pseudomonas aeruginosa PAO1
General function: Involved in oxidoreductase activity
Specific function: Catalyzes the NADP-dependent oxidation of diverse aldehydes such as chloroacetaldehyde, acetaldehyde, propionaldehyde, benzaldehyde, mafosfamide, 4- hydroperoxycyclophosphamide. Its preferred substrates are acetaldehyde and chloroacetaldehyde

## Metabolites
Acetaldehyde; Acetic acid; Hydrogen ion; NADP; NADPH; Propanal; Propionic acid; Water

## Gene Ontology
Function: catalytic activity; oxidoreductase activity
Process: metabolic process; oxidation reduction

Protein: Aldehyde dehydrogenase B (aldB, PA1984)